cytochrome c oxidase cbb3-type subunit III
KEGG ortholog K00406
Symbol: ccoP

Pathways:
- Oxidative phosphorylation (map00190)
- Metabolic pathways (map01100)
- Two-component system (map02020)

Modules:
- Cytochrome c oxidase, cbb3-type (M00156)

Genes in model organisms:
- Pseudomonas aeruginosa PAO1: ccoP1, ccoP2

Cross-references:
- COG: COG2010
- TC: 3.D.4.3

References:
- Thony-Meyer L et al. The ccoNOQP gene cluster codes for a cb-type cytochrome oxidase that functions in aerobic respiration of Rhodobacter capsulatus. Mol Microbiol 14:705-16 (1994) PMID:7891558
